MNXR201100: reaction in the MetaNetX namespace

Reaction: (3R,6R)-3-hydroxy-10'-apo-alpha-carotenal (MNXM1129873) + O2 (MNXM735438) = (3R,6R)-hydroxy-alpha-ionone (MNXM1129874) + 4,9-dimethyldodeca-2,4,6,8,10-pentaenedial (MNXM3179)
Mass and charge balanced.
Compounds:
- (3R,6R)-3-hydroxy-10'-apo-alpha-carotenal (MNXM1129873; chebi:177903), C27H36O2, charge 0, SMILES CC1=C[C@H](O)CC(C)(C)[C@H]1/C=C/C(C)=C/C=C/C(C)=C/C=C/C=C(C)/C=C/C=O
- O2 (MNXM735438; chebi:15379), O2, charge 0, SMILES O=O
- (3R,6R)-hydroxy-alpha-ionone (MNXM1129874; chebi:177904), C13H20O2, charge 0, SMILES CC(=O)/C=C/[C@H]1C(C)=C[C@H](O)CC1(C)C
- 4,9-dimethyldodeca-2,4,6,8,10-pentaenedial (MNXM3179; chebi:53171), C14H16O2, charge 0, SMILES CC(/C=C/C=O)=C\C=C\C=C(C)\C=C\C=O

The same reaction in each source database:
- Rhea 68436: (3R,6R)-3-hydroxy-10'-apo-alpha-carotenal + O2 = (3R,6R)-hydroxy-alpha-ionone + 4,9-dimethyldodeca-2,4,6,8,10-pentaenedial
